YPP1 (SGD:S000003430)
GO-CAM causal activity model. Organism: Saccharomyces cerevisiae S288C.

Annotated activities:
- YPP1 acts in protein targeting to vacuole [direct assay: PMID 17576801]
- YPP1 has no recorded molecular function [no data found: GO_REF:0000015]
- YPP1 acts in receptor-mediated endocytosis [direct assay: PMID 17576801]
- YPP1 acts in protein localization to plasma membrane (input STT4) [direct assay: PMID 19075114]
Other statements:
- YPP1 (located in actin cortical patch) [direct assay: PMID 17576801]
- YPP1 (located in cytoplasm) [high throughput direct assay: PMID 14562095]
- YPP1 (located in cytosol) [high throughput direct assay: PMID 26928762]
- YPP1 (located in endosome) [direct assay: PMID 17576801]
- YPP1 (located in nucleus) [high throughput direct assay: PMID 26928762]
- YPP1 (located in plasma membrane) [high throughput direct assay: PMID 14690591]